Curated chemical-gene interactions, Comparative Toxicogenomics Database
Organism: Mus musculus

The compound results in increased expression of protein:
- Ppargc1a (PMID 38135199)

Interactions in context:
- the compound promotes the reaction [endotoxin, Escherichia coli results in increased phosphorylation of and results in increased activity of AKT1 protein] (PMID 23755222)
- the compound promotes the reaction [[endotoxin, Escherichia coli results in increased phosphorylation of and results in increased activity of AKT1 protein] which results in increased phosphorylation of GSK3B protein] (PMID 23755222)
- the compound inhibits the reaction [Lipopolysaccharides results in decreased expression of ARG1 mRNA] (PMID 38135199)
- the compound inhibits the reaction [Lipopolysaccharides results in increased cleavage of CASP1 protein] (PMID 38135199)
- the compound inhibits the reaction [Lipopolysaccharides results in decreased activity of CAT protein] (PMID 38135199)
- the compound promotes the reaction [endotoxin, Escherichia coli results in increased expression of DUSP1 mRNA] (PMID 23755222)
- the compound promotes the reaction [endotoxin, Escherichia coli results in increased expression of DUSP1 protein] (PMID 23755222)
- the compound inhibits the reaction [Lipopolysaccharides results in decreased expression of HMOX1 protein] (PMID 38135199)
- the compound inhibits the reaction [Lipopolysaccharides results in decreased expression of IL10 mRNA] (PMID 38135199)
- the compound inhibits the reaction [Lipopolysaccharides results in increased cleavage of IL1B protein] (PMID 38135199)
- the compound inhibits the reaction [Lipopolysaccharides results in increased expression of IL1B mRNA] (PMID 38135199)
- the compound inhibits the reaction [Lipopolysaccharides results in increased expression of IL6 mRNA] (PMID 38135199)
- the compound affects the expression of and affects the localization of NFE2L2 protein (PMID 38135199)
- the compound inhibits the reaction [Lipopolysaccharides results in increased expression of NLRP3 protein] (PMID 38135199)
- the compound inhibits the reaction [Lipopolysaccharides results in increased expression of NOS2 mRNA] (PMID 38135199)
- the compound inhibits the reaction [endotoxin, Escherichia coli affects the localization of and results in increased phosphorylation of and results in increased activity of RELA protein] (PMID 23755222)
- the compound inhibits the reaction [Lipopolysaccharides results in increased expression of TNF mRNA] (PMID 38135199)

Effects on cell and tissue processes:
- the compound results in decreased cellular response to blue light, in Photoreceptor Cells, Vertebrate, Cell Line (PMID 24690313)
- [the compound results in decreased cellular response to blue light] which results in decreased positive regulation of cell death, in Photoreceptor Cells, Vertebrate, Cell Line (PMID 24690313)
- [the compound results in decreased cellular response to blue light] which results in decreased positive regulation of reactive oxygen species biosynthetic process, in Photoreceptor Cells, Vertebrate, Cell Line (PMID 24690313)
- [the compound results in decreased cellular response to blue light] which results in increased positive regulation of cell population proliferation, in Photoreceptor Cells, Vertebrate, Cell Line (PMID 24690313)
- the compound inhibits the reaction [[Lipopolysaccharides affects membrane lipid catabolic process] which results in increased abundance of Malondialdehyde], in Kidney (PMID 38135199)
- the compound inhibits the reaction [Lipopolysaccharides results in increased negative regulation of glutathione peroxidase activity], in Kidney (PMID 38135199)
- the compound inhibits the reaction [Lipopolysaccharides results in increased negative regulation of superoxide dismutase activity], in Kidney (PMID 38135199)
- the compound inhibits the reaction [endotoxin, Escherichia coli affects positive regulation of MAP kinase activity], in Macrophages, Cell Line (PMID 23755222)
- the compound inhibits the reaction [endotoxin, Escherichia coli affects positive regulation of mitochondrial depolarization], in Macrophages, Cell Line (PMID 23755222)
- the compound inhibits the reaction [endotoxin, Escherichia coli affects positive regulation of NAD+ ADP-ribosyltransferase activity], in Macrophages, Cell Line (PMID 23755222)
- the compound inhibits the reaction [endotoxin, Escherichia coli affects positive regulation of NF-kappaB transcription factor activity], in Macrophages, Cell Line (PMID 23755222)
- the compound inhibits the reaction [endotoxin, Escherichia coli affects positive regulation of NIK/NF-kappaB signaling], in Macrophages, Cell Line (PMID 23755222)
- the compound affects positive regulation of protein kinase B signaling, in Macrophages, Cell Line (PMID 23755222)
- the compound inhibits the reaction [endotoxin, Escherichia coli affects positive regulation of reactive oxygen species biosynthetic process], in Macrophages, Cell Line (PMID 23755222)

Compound: malvidin (MeSH C065861)
